MNXR205949: reaction in the MetaNetX namespace

Reaction: L-leucine (MNXM1106761) + 2 L-tyrosine (MNXM76) = Leucyl-Tyrosyl-Tyrosine (MNXM1560661) + 2 H2O (WATER)
Mass and charge balanced.

The same reaction in each source database:
- VMH LEUTYRTYRr: 2 Water + Leucyl-Tyrosyl-Tyrosine => 2 L-tyrosine + L-leucine
